Organisms with evidence: Pseudomonas putida, Pseudomonas sp. NCIB 8858, Rattus norvegicus
Source: MetaCyc

Reaction steps:
1. methylglyoxal + NAD+ + H2O => 2 H+ + pyruvate + NADH (EC 1.2.1.23)
   enzyme: methylglyoxal oxidase, gene not recorded
   enzyme: methylglyoxal oxidase, gene not recorded; activated by β-D-fructose 1,6-bisphosphate (allosteric), Mg2+ (allosteric); inhibited by NADP+ (allosteric)

The pathway described above is: methylglyoxal degradation VII

Identifier: PWY-5456
Pathway class: Methylglyoxal Detoxification
Linked pathways: pyruvate -> pyruvate decarboxylation to acetyl CoA I
Expected taxonomic range: Bacteria; Eukaryota
References: PMID 4390194, 10597025, 4383524, 2663129, 7107625

Summary:
General Background

Methylglyoxal is produced in small amounts during glycolysis (via dihydroxyacetone phosphate), fatty acid metabolism (via acetone), and protein metabolism (via aminoacetone). Methylglyoxal is highly toxic, most likely as a result of its interaction with protein side chains (see [PMID 10597025] for a review). There are several pathways for the detoxification of methylglyoxal, based on different enzymes that are able to convert methylglyoxal to less toxic compounds. These enzymes include glyoxalase enzymes, methylglyoxal reductases, aldose reductases, aldehyde reductases and methylglyoxal dehydrogenases.

About This Pathway

Methylglyoxal dehydrogenases catalyze the direct oxidation of methylglyoxal to pyruvate. The first enzyme that was shown to catalyze this reaction was partially purified from sheep liver [PMID 4383524]. That enzyme was able to utilize both NAD and NADP, and was not specific for methylglyoxal. However, later work suggested that this enzyme might have been a mixture of two different enzymes - one specific for NAD and the other for NADP. Such two enzymes were purified from goat liver, and were shown to be of exactly the same size - 42 kDa [PMID 7107625].

NAD-specific enzymes have also been detected in microorganisms. Higgins and Turner reported that cell extracts of Pseudomonas sp. NCIB 8858 catalyzed the direct oxidation of methylglyoxal to pyruvate by an enzyme which they named methylglyoxal oxidase. The specific activity of the extracts was 35 nmoles/mg protein per min, and was maximal at pH 7.9. The enzyme was inducible by growth on (R)-1-aminopropan-2-ol, and the Km of the enzyme was 30 μM [PMID 4390194]. Another such enzyme has been purified from Pseudomonas putida [Rhee87].

This pathway is probably not present in yeast or higher plants [PMID 2663129].
